Metabolic pathway reconstruction of M
Alkane degradation mechanism of Mixta calida HXX308 isolated from sediment of the Mariana Trench. Yizi Yang, et al. Front Microbiol. 2025;16(NA). PMC12066429, F5

The metabolic pathway reconstruction of M. calida HXX 308

Automatic matches of the figure's words to Homo sapiens gene names (unchecked): GPI, TKT, GAPDH, CYS1, FADD
